SUP16 (SGD:S000006736)
GO-CAM causal activity model. Organism: Saccharomyces cerevisiae S288C.

Annotated activities:
- SUP16 acts in translational elongation [curator inference: PMID 9023104]
- SUP16 acts in cytoplasmic translation [curator inference: PMID 9023104]
- SUP16 has triplet codon-amino acid adaptor activity [match to sequence model: PMID 9023104]
Other statements:
- SUP16 (located in cytosol) [curator inference: PMID 9023104]